A lipid-related gene of Macaca mulatta (LIPID MAPS Proteome Database).

KEGG pathways: Carbon metabolism; Glyoxylate and dicarboxylate metabolism; Metabolic pathways; Propanoate metabolism; Valine, leucine and isoleucine degradation
GO function: ligase activity (IEA)
GO component: mitochondrion (IEA)
Domains: Acetyl-coenzyme A carboxyltransferase, C-terminal; Acetyl-coenzyme A carboxyltransferase, N-terminal; Carboxyl transferase; ClpP/crotonase-like domain

Together, these records describe PCCB, propionyl CoA carboxylase, beta polypeptide (Macaca mulatta).